Pathway: thiamine diphosphate biosynthesis
Organism: Helicobacter pylori (strain Shi470)

Class: Cofactor biosynthesis

Sub-pathway: 4-methyl-5-(2-phosphoethyl)-thiazole from 5-(2-hydroxyethyl)-4-methylthiazole
Step 1 of 1: Hydroxyethylthiazole kinase, gene thiM (HPSH_02575), UniProt B2USY3, EC 2.7.1.50
  5-(2-hydroxyethyl)-4-methylthiazole + ATP = 4-methyl-5-(2-phosphooxyethyl)-thiazole + ADP + H(+) [RHEA:24212]
  Cofactors: Mg(2+)
  Evidence for the pathway: by sequence model

Sub-pathway: thiamine phosphate from 4-amino-2-methyl-5-diphosphomethylpyrimidine and 4-methyl-5-(2-phosphoethyl)-thiazole
Step 1 of 1: Thiamine-phosphate synthase, gene thiE (HPSH_02585), UniProt B2USY5, EC 2.5.1.3
  2-[(2R,5Z)-2-carboxy-4-methylthiazol-5(2H)-ylidene]ethyl phosphate + 4-amino-2-methyl-5-(diphosphooxymethyl)pyrimidine + 2 H(+) = thiamine phosphate + CO2 + diphosphate [RHEA:47844]
  2-(2-carboxy-4-methylthiazol-5-yl)ethyl phosphate + 4-amino-2-methyl-5-(diphosphooxymethyl)pyrimidine + 2 H(+) = thiamine phosphate + CO2 + diphosphate [RHEA:47848]
  4-methyl-5-(2-phosphooxyethyl)-thiazole + 4-amino-2-methyl-5-(diphosphooxymethyl)pyrimidine + H(+) = thiamine phosphate + diphosphate [RHEA:22328]
  Cofactors: Mg(2+)
  Function: Condenses 4-methyl-5-(beta-hydroxyethyl)thiazole monophosphate (THZ-P) and 2-methyl-4-amino-5-hydroxymethyl pyrimidine pyrophosphate (HMP-PP) to form thiamine monophosphate (TMP).
  Evidence for the pathway: by sequence model
